MNXR114348: S-adenosyl-L-methionine:dTDP-3-amino-2,3,6-trideoxy-4-keto-D-glucose 3-N,N-dimethyltransferase

Reaction: dTDP-3-N,N-dimethylamino-2,3,6-trideoxy-4-keto-D-glucose (MNXM1100852) + 2 S-adenosyl-L-homocysteine (MNXM1102167) + 2 H(+) (MNXM1) = 2 S-adenosyl-L-methionine (MNXM1363767) + dTDP-3-amino-2,3,6-trideoxy-D-threo-hexopyranos-4-ulose (MNXM7328)
Mass and charge balanced.
EC numbers: 2.1.1; 2.1.1.-

The same reaction in each source database:
- KEGG R11045 (S-adenosyl-L-methionine:dTDP-3-amino-2,3,6-trideoxy-4-keto-D-glucose 3-N,N-dimethyltransferase): 2 S-Adenosyl-L-methionine + dTDP-3-amino-2,3,6-trideoxy-4-keto-D-glucose <=> 2 S-Adenosyl-L-homocysteine + dTDP-3-N,N-dimethylamino-2,3,6-trideoxy-4-keto-D-glucose
- MetaCyc RXN-13667 (dTDP-3-amino-4-oxo-2,3,6-trideoxy-alpha-D-glucose methyltransferase): 2 S-adenosyl-L-methionine + dTDP-3-amino-4-dehydro-2,3,6-trideoxy-alpha-D-glucose => 2 S-adenosyl-L-homocysteine + dTDP-3-N,N-dimethylamino-4-oxo-2,3,6-trideoxy-alpha-D-glucose + 2 H+
- ModelSEED rxn44903 (dTDP-3-amino-4-oxo-2,3,6-trideoxy-alpha-D-glucose methyltransferase): 2 S-Adenosyl-L-methionine + dTDP-3-amino-2,3,6-trideoxy-D-threo-hexopyranos-4-ulose = 2 S-Adenosyl-homocysteine + 2 H+ + dTDP-3-N,N-dimethylamino-4-oxo-2,3,6-trideoxy-alpha-D-glucose
